A compound

[Properties]
  Formula: C27H33NO4
  Exact mass: 435.2410
  Mol weight: 435.55

[Reactions]
  13-Desoxypaxilline + NADPH + H+ + Oxygen <=> this compound + NADP+ + H2O (R10359, EC 1.14.13.-)
  this compound + 2 Dimethylallyl diphosphate <=> 21,22-Diprenylpaxilline + 2 Diphosphate (R10360)
  beta-Paxitriol <=> this compound (R10410)

[Pathways]
  Indole diterpene alkaloid biosynthesis (map00403)
  Biosynthesis of secondary metabolites (map01110)

[Classification]
  Natural toxins > Fungal toxins > Mycotoxins > Indole diterpene alkaloids

Name of this compound: Paxilline
KEGG compound C13782

[Cross-references]
  CAS: 57186-25-1
  PubChem: 854027
  ChEBI: 34907
  KNApSAcK: C00023582
  NIKKAJI: J31.896E
